5-Hydroxybisphenol A <=> 4,5-Bisphenol-o-quinone
KEGG reaction R06882

Equation:
5-Hydroxybisphenol A <=> 4,5-Bisphenol-o-quinone

Compounds:
  5-Hydroxybisphenol A (C13626, C15H16O3)
  4,5-Bisphenol-o-quinone (C13628, C15H14O3)

Substrate-product pairs:
  5-Hydroxybisphenol A / 4,5-Bisphenol-o-quinone (RC00180)

Pathways:
  Bisphenol degradation (map00363)
  Microbial metabolism in diverse environments (map01120)

Comment:
  unclear reaction
